(+)-Isomenthone
KEGG compound C11952

## Properties
- Formula: C10H18O
- Exact mass: 154.1358
- Mol weight: 154.25

## Reactions
- Pulegone + NADPH + H+ <=> (+)-Isomenthone + NADP+ (R06420, EC 1.3.1.81)

## Pathways
- Monoterpenoid biosynthesis (map00902)
- Biosynthesis of secondary metabolites (map01110)

## Classification
- Lipids > PR  Prenol lipids > PR01 Isoprenoids > PR0102 C10 isoprenoids (monoterpenes) > PR010209 Menthane monoterpenoids
- Phytochemical compounds > Terpenoids > Monoterpenoids (C10) > Cyclic monoterpenes

## Cross-references
- CAS: 1196-31-2
- PubChem: 14113
- ChEBI: 36492
- LIPIDMAPS: LMPR0102090044
- KNApSAcK: C00010902
- J-GLOBAL: J109.970A
